Ligand: Crlf1+Clcf1
Organism: Mus musculus

Receptors in cell-cell communication lists:
1. Cntfr (Ciliary neurotrophic factor receptor subunit alpha): listed by Baccin 2020; secreted ligand; curators' verdict: correct; PMID 16782820